Compound: Ouabain
KEGG compound C01443
Also called: G-Strophanthin

Properties
Formula: C29H44O12
Exact mass: 584.2833
Mol weight: 584.65

Pathways
Bile secretion (map04976)

Classification
Compounds with biological roles > Steroids > 23-Carbon atoms > Cardanolide derivatives
Lipids > ST  Sterol lipids > ST01 Sterols > ST0112 Cardanolides and derivatives
Phytochemical compounds > Terpenoids > Steroids > Cardanolide
Natural toxins > Phytotoxins > Glycosides > Cardiac glycosides
Glycosides > O-glycosides > Cardiac glycosides

Cross-references
CAS: 630-60-4
PubChem: 4621
ChEBI: 472805
LIPIDMAPS: LMST01120022
KNApSAcK: C00003633
PDB-CCD: OBN[PDBj]
J-GLOBAL: J6.892F
